MNXR107623: protein glutamine amidohydrolase

Reaction: H(+) (MNXM1) + Protein glutamine (MNXM6401) + H2O (WATER) = NH4(+) (MNXM729302) + Protein glutamate (MNXM91711)
Mass and charge balanced.
EC numbers: 3.5.1.44 (protein-glutamine glutaminase)

The same reaction in each source database:
- KEGG R02622 (protein glutamine amidohydrolase): Protein glutamine + H2O <=> Protein glutamate + Ammonia
- ModelSEED rxn06194 (Protein glutamine amidohydrolase; R02622): H2O + Protein glutamine = NH3 + Protein glutamate
